Class: enzyme

Ligands:
1. CEP-1347 (inhibitor, inhibition; pIC50 7.4-9.0; human; PMID 24044867, 11325962, 29863360)
2. GNE-3511 (inhibitor, inhibition; pIC50 7.2; human; PMID 25341110)
3. P505-15 (inhibitor, inhibition; pIC50 7.1; human; PMID 22040680)
4. URMC-099 (inhibitor, inhibition; pIC50 7.7; human; PMID 24044867)
5. apitolisib (inhibitor, inhibition; pIC50 6.6; human; PMID 21981714)
6. cerdulatinib (inhibitor, inhibition, non-selective; pIC50 8.3; human; PMID 25253883)
7. compound 8e [PMID: 24432909] (inhibitor, inhibition, non-selective; pIC50 7.4; human; PMID 29863360)

Target: mitogen-activated protein kinase kinase kinase 9
Family: MLK subfamily
Genes: human MAP3K9; mouse Map3k9; rat Map3k9